Automatic matches of the figure's words to Homo sapiens gene names (unchecked): TPT1, H3P1, SLC2A1, WDTC1, DECR1, HIF1A, SLC16A4, SLC16A3, VEGFA, VEGFB, VEGFC, VEGFD, PGF

Caption: Hypoxia inducible factor-1 alpha (HIF-1α) is a central transcription agent in mediating Warburg-type metabolism within diseased cells. HIF-1α is part of an oxygen sensing system which becomes activated when the partial pressure (pO2) of intracellular oxygen becomes depressed, that is, when cells become hypoxic. A primary means by which HIF-1α promotes Warburg-type metabolism is by upregulating the mitochondrial enzyme pyruvate dehydrogenase kinase which, in turn, inhibits pyruvate dehydrogenase complex thereby reducing the conversion of pyruvate to acetyl coenzyme A in the mitochondria. The reduction of acetyl coenzyme A in the mitochondrial severely restricts the intramitochondrial synthesis of melatonin (see ). Further, HIF-1α promotes the pentose phosphate pathway (see ) and upregulates glycolysis by stimulating the glucose transporter (GLUT1), which accelerates the influx of glucose (the “sweet tooth” phenomenon), and promoting the efflux of lactate by stimulating the monocarboxylate transporter 4 (MCT4) which also stimulates neovasculogenesis by upregulating vascular endothelial growth factor (VEGF). Melatonin, by directly or indirectly inhibiting HIF-1α, reverses the Warburg effect and prevents the associated metabolic activities. Reactive oxygen species, which are produced more abundantly under hypoxic conditions, aid in the stabilization of HIF-1α.
Paper: Anti-Warburg Effect of Melatonin: A Proposed Mechanism to Explain its Inhibition of Multiple Diseases. Russel J. Reiter, et al. Int J Mol Sci. 2021 Jan;22(2):764. PMC7828708, F5
Pathway figure: Hypoxia inducible factor-1 alpha (HIF-1A) is a central transcription agent in mediating Warburg-type metabolism within diseased cells
